Automatic matches of the figure's words to Homo sapiens gene names (unchecked): FAH, HLA-DRB1, AMT, MTR, POR, AR

Caption: Histogram on the right side represents the substrate digestion profile (COD flow) measured in Gacetate. Obligate syntrophic acetate degradation pathway proposed in Methanoculleus sp. DTU886, Firmicutes sp. DTU849, and Peptococcaceae sp. DTU890. “R.a.” and “compl.” are abbreviations of the terms “relative abundance” and “completeness”, respectively. The red dotted arrows represent the syntrophic intake of H2/CO2 by methanogens. All the relevant genes used for metabolic reconstruction can be found in Table S6.
Paper: Insights into Ammonia Adaptation and Methanogenic Precursor Oxidation by Genome-Centric Analysis. Miao Yan, et al. Environ Sci Technol. 2020 Oct 6;54(19):12568-12582. PMC8154354, F2
Pathway figure: Insights into Ammonia Adaptation and Methanogenic Precursor Oxidation by Genome-Centric Analysis
